MNXR199806: reaction in the MetaNetX namespace

Reaction: S-adenosyl-L-homocysteine (MNXM1102167) + 5'-deoxyadenosine (MNXM1103313) + FMN (MNXM1364147) + a 7,8-dimethylmenaquinone (MNXM1562660) + L-methionine (MNXM738804) = FMNH2 (MNXM1107623) + 2 S-adenosyl-L-methionine (MNXM1363767) + an 8-methylmenaquinone (MNXM743773)
Not balanced or not checked.
Compounds:
- S-adenosyl-L-homocysteine (MNXM1102167; chebi:57856), C14H20N6O5S, charge 0, SMILES NC1=NC=NC2=C1N=CN2[C@@H]1O[C@H](CSCC[C@H]([NH3+])C(=O)[O-])[C@@H](O)[C@H]1O
- 5'-deoxyadenosine (MNXM1103313; chebi:17319), C10H13N5O3, charge 0, SMILES C[C@H]1O[C@@H](N2C=NC3=C2N=CN=C3N)[C@H](O)[C@@H]1O
- FMN (MNXM1364147; chebi:17621), C17H21N4O9P, charge 0, SMILES CC1=C(C)C=C2C(=C1)N=C1C(=O)NC(=O)N=C1N2C[C@H](O)[C@H](O)[C@H](O)COP(=O)(O)O
- a 7,8-dimethylmenaquinone (MNXM1562660; metacycM:7-8-Dimethylmenaquinones), C18H19O2*, charge 0, SMILES [*]C/C(C)=C/CC1=C(C)C(=O)C2=C(C)C(C)=CC=C2C1=O
- L-methionine (MNXM738804; chebi:57844), C5H11NO2S, charge 0, SMILES CSCC[C@H]([NH3+])C(=O)[O-]
- FMNH2 (MNXM1107623; chebi:57618), C17H21N4O9P, charge -2, SMILES CC1=C(C)C=C2C(=C1)NC1=C(NC(=O)NC1=O)N2C[C@H](O)[C@H](O)[C@H](O)COP(=O)([O-])[O-]
- S-adenosyl-L-methionine (MNXM1363767; chebi:59789), C15H23N6O5S, charge 1, SMILES C[S+](CC[C@H]([NH3+])C(=O)[O-])C[C@H]1O[C@@H](N2C=NC3=C2N=CN=C3N)[C@H](O)[C@@H]1O
- an 8-methylmenaquinone (MNXM743773; metacycM:8-Methylmenaquinones), C17H17O2*, charge 0, SMILES [*]C/C(C)=C/CC1=C(C)C(=O)C2=C(C)C=CC=C2C1=O
EC numbers: 2.1.1.M96

The same reaction in each source database:
- MetaCyc RXN-23115: 2 S-adenosyl-L-methionine + an 8-methylmenaquinone + a reduced flavodoxin => a 7,8-dimethylmenaquinone + S-adenosyl-L-homocysteine + L-methionine + 5'-deoxyadenosine + an oxidized flavodoxin + 2 H+
